8-oxo-(d)GTP phosphatase
Rhea reaction RHEA:59980

Enzyme classification: EC 3.6.1.69, 8-oxo-(d)GTP phosphatase
Equation: 8-oxo-dGTP + H2O = 8-oxo-dGDP + phosphate + H(+)
Left side:
- 8-oxo-dGTP [8-oxo-dGTP(4−)]: CHEBI:77896; formula C10H12N5O14P3, charge -4; SMILES Nc1nc2c([nH]c(=O)n2[C@H]2C[C@H](O)[C@@H](COP(=O)([O-])OP(=O)([O-])OP(=O)([O-])[O-])O2)c(=O)[nH]1
- H2O [water]: CHEBI:15377; formula H2O, charge 0; SMILES O
Right side:
- 8-oxo-dGDP [8-oxo-dGDP(3−)]: CHEBI:63715; formula C10H12N5O11P2, charge -3; SMILES Nc1nc2c([nH]c(=O)n2[C@H]2C[C@H](O)[C@@H](COP(=O)([O-])OP(=O)([O-])[O-])O2)c(=O)[nH]1
- phosphate [hydrogenphosphate]: CHEBI:43474; formula HO4P, charge -2; SMILES O=P([O-])([O-])O
- H(+) [hydron]: CHEBI:15378; formula H, charge 1; SMILES [H+]
Reaction SMILES (left to right): N/C1=N/C2=C(NC(=O)N2[C@H]2C[C@H](O)[C@@H](COP(=O)([O-])OP(=O)([O-])OP(=O)([O-])[O-])O2)C(=O)N1.[H]O[H]>>N/C1=N/C2=C(NC(=O)N2[C@H]2C[C@H](O)[C@@H](COP(=O)([O-])OP(=O)([O-])[O-])O2)C(=O)N1.O=P([O-])([O-])O.[H+]
Status: approved, chemically balanced.
Cross-references: MetaCyc RXN-20666; KEGG R12533
Comment: Possibly: RHEA:59980 part of RHEA:64976 (PMID:15576788)
Specific form of: a 2'-deoxyribonucleoside 5'-triphosphate + H2O = a 2'-deoxyribonucleoside 5'-diphosphate + phosphate + H(+) (RHEA:64916)

Enzymes curated in Swiss-Prot (8 proteins, 8 organisms):
- Deinococcus radiodurans (strain ATCC 13939 / DSM 20539 / JCM 16871 / CCUG 27074 / LMG 4051 / NBRC 15346 / NCIMB 9279 / VKM B-1422 / R1): DR_1025, Nudix hydrolase DR_1025 (Q9RVK2; experimental; PMID:23481913)
- Homo sapiens (Human): NUDT5, ADP-sugar pyrophosphatase (Q9UKK9; physiological direction left-to-right; experimental; PMID:21389046)
- Mycobacterium tuberculosis (strain ATCC 25618 / H37Rv): mutT1, 8-oxo-(d)GTP phosphatase (P9WIY3; experimental; PMID:23463507)
- Mycolicibacterium smegmatis (strain ATCC 700084 / mc(2)155) (Mycobacterium smegmatis): mutT1, 8-oxo-(d)GTP phosphatase (A0QUZ2; experimental; PMID:28375146)
- Mus musculus (Mouse): Nudt5, ADP-sugar pyrophosphatase (Q9JKX6; physiological direction left-to-right; by similarity)
- Mycobacterium tuberculosis (strain CDC 1551 / Oshkosh): mutT1, 8-oxo-(d)GTP phosphatase (P9WIY2; by similarity)
- Pongo abelii (Sumatran orangutan) (Pongo pygmaeus abelii): NUDT5, ADP-sugar pyrophosphatase (Q5RCY2; physiological direction left-to-right; by similarity)
- Rattus norvegicus (Rat): Nudt5, ADP-sugar pyrophosphatase (Q6AY63; physiological direction left-to-right; by similarity)

Literature: PMID:15576788, PMID:23463507
